Subunit: ALOX5AP
Organism: Homo sapiens

Complexes listed under this subunit:
ALOX5AP x6 [PDB; PDB:6vgc, PDB:2q7r, PDB:2q7m, PDB:6vgi]